Molecular model of a sensor of two-component signaling system
Molecular model of a sensor of two-component signaling system. Yury L. Ryzhykau, et al. Sci Rep. 2021;11:10774. PMC8144572, F1

Signal transduction pathway in case of the two-component phototaxis system of Natronomonas pharaonis and domain architecture of membrane chemo- and photoreceptors of TCS. (A) Light activated sensory rhodopsin II (NpSRII) induces conformational and/or dynamical changes in the transducer (NpHtrII), which are converted by two HAMP domains and conveyed along the 200 Å long transducer to the tip region. Activated by the transducer histidine kinase CheA (bound to the adapter protein CheW) undergoes auto-phosphorylation and further transfers the phosphate group to the response regulators CheY or CheB. CheY affects the rotational bias of the flagellar motor, while the methylesterase CheB along with the methyltransferase CheR controls the adaptation mechanism. (B) Cartoon representations of the chemoreceptor dimer (Tar and Tsr in complex with kinases) from E. coli and of the photosensor dimer of the complex of the sensory rhodopsin II with its cognate transducer NpHtrII and kinases from N. pharaonis.
